Class: protein

Ligands:
1. Approved drug: abatacept (fusion protein, inhibition, selective; pKd 7.9; human; PMID 23899231, 1714933)
2. Approved drug: belatacept (fusion protein, inhibition; human; PMID 19300198)

Target: CD80
Family: CD molecules; Other immune checkpoint proteins
Genes: human CD80; mouse Cd80; rat Cd80